EC 2.3.1.275, Glycerol-3-phosphate acyltransferase (acyl-phosphate transferring) (SABIO-RK enzyme)
Other names: G3P acyltransferase; LPA synthase; Lysophosphatidic acid synthase; Acyl-phosphate--glycerol-3-phosphate acyltransferase; Acyl-PO(4) G3P acyltransferase
Class: Transferases > Acyltransferases > Acyltransferases

Reactions measured:
- Glycerol 3-phosphate + Palmitoylphosphate <-> Phosphate + 1-Palmitoylglycerol 3-phosphate